# Retinal dystrophy and microvillus inclusion disease
KEGG disease H02655
Category: Congenital malformation

Retinal dystrophy and microvillus inclusion disease (RDMVID) is a novel syndrome characterized by early-onset severe retinal dystrophy and hereditary diarrhea. It has been reported that mutations in the syntaxin 3 gene (STX3) cause this syndrome. Syntaxin genes code for N-ethylmaleimide-sensitive factor attachment protein receptor (SNARE) proteins that catalyze the fusion between vesicles and their target membranes.

Genes
  STX3 (syntaxin 3)

Pathways
  SNARE interactions in vesicular transport (hsa04130)
  Synaptic vesicle cycle (hsa04721)

Classification
  Human diseases in ICD-11 classification > 20 Developmental anomalies > Multiple developmental anomalies or syndromes > LD21  Syndromes with eye anomalies as a major feature

Cross-references
  ICD-11: LD21.Y
  MeSH: D058499
  OMIM: 619446

References
  Janecke AR et al. Pathogenic STX3 variants affecting the retinal and intestinal transcripts cause an early-onset severe retinal dystrophy in microvillus inclusion disease  subjects. Hum Genet 140:1143-1156 (2021) doi:10.1007/s00439-021-02284-1
  Alsaleem BMR et al. Microvillus Inclusion Disease Variant in an Infant with Intractable Diarrhea. Case Rep Gastroenterol 11:647-651 (2017) doi:10.1159/000479624
